Palmitoyltransferase ZDHHC13 (gene ZDHHC13, UniProt Q8IUH4, HMDBP12013, locus 11p15.1); also called Huntingtin-interacting protein 14-related protein, Huntingtin-interacting protein HIP3RP, Putative MAPK-activating protein PM03, Putative NF-kappa-B-activating protein 209, Zinc finger DHHC domain-containing protein 13, HIP14-related protein, DHHC-13

Organism: Homo sapiens
EC: 2.3.1.225
Specific function: Palmitoyltransferase for HD and GAD2 (By similarity). Mediates Mg(2+) transport (By similarity).

Reactions
Palmityl-CoA +protein-cysteine = S-palmitoyl protein+ Coenzyme A + protein-cysteine = S-palmitoyl protein (experimental data)

Associated metabolites
Palmityl-CoA; Coenzyme A

Gene Ontology
Biological process: positive regulation of I-kappaB kinase/NF-kappaB cascade
Cellular component: integral to membrane; Golgi-associated vesicle membrane
Molecular function: metal ion binding; zinc ion binding; signal transducer activity; magnesium ion transmembrane transporter activity; palmitoyltransferase activity